Complement Pathway: New Insights into Immunometabolic Signaling in Diabetic Kidney Disease
The Complement Pathway: New Insights into Immunometabolic Signaling in Diabetic Kidney Disease. Sih Min Tan, et al. Antioxid Redox Signal.  October 2022;37(10-12):781-801. PMC9587781, F2

Activation of the complement cascade in diabetes, leading to diabetic kidney disease. In diabetes, the classical and the MBL pathways have been shown to be activated with the increased deposition of immune complexes in the kidneys and increased autoreactivity to MBL due to accelerated protein glycation, respectively. However, evidence for the activation of the alternative pathway is less clear in diabetic kidney disease. Increased glycation of regulatory protein, CD59, leads to a reduced inhibitory action on MAC in diabetes, exacerbating complement auto-attack. Increase in complement activation leads to the production of anaphylatoxins, C3a and C5a, which act on their respective receptors, C3aR and C5aR1, and result in the production of ROS, inflammatory cytokines, and growth factors, such as TGF-β, MCP-1, IL-1, IL-16, and TNF, which are mediators of renal fibrosis and inflammation in diabetic kidney disease. IL, interleukin; MCP-1, monocyte chemoattractant protein-1; ROS, reactive oxygen species; TGF-β, transforming growth factor-β; TNF, tumor necrosis factor. Color images are available online.

Candidate Homo sapiens genes, from OCR of the figure and alias matching: CD59, TNF, IL16, C5AR1
